FCN1: innate immunity interactions
Curated in InnateDB. Organism: Homo sapiens.

- MASP1 interacts with FCN1 (physical association). coimmunoprecipitation, serum, PMID 16116205
- MASP2 interacts with FCN1 (physical association). coimmunoprecipitation, serum, PMID 16116205
- PTX3 physically interacts with FCN1 (physical interaction). surface plasmon resonance, PMID 21490156